# gamma-L-glutamyl-butirosin-B gamma-glutamyl cyclotransferase (5-oxoproline-forming)
KEGG reaction R08910

Equation
gamma-L-Glutamyl-butirosin B <=> Butirosin B + 5-Oxoproline

Compounds
  5-Oxoproline (C01879, C5H7NO3)
  Butirosin B (C17586, C21H41N5O12)
  gamma-L-Glutamyl-butirosin B (C18005, C26H48N6O15)

Substrate-product pairs
  Butirosin B / gamma-L-Glutamyl-butirosin B (RC00096)
  5-Oxoproline / gamma-L-Glutamyl-butirosin B (RC00777)

Pathways
  Neomycin, kanamycin and gentamicin biosynthesis (map00524)
  Biosynthesis of secondary metabolites (map01110)

Enzymes
  gamma-L-glutamyl-butirosin B gamma-glutamyl cyclotransferase (EC 4.3.2.6)

Orthologs
  gamma-L-glutamyl-butirosin B gamma-L-glutamyl cyclotransferase (btrG, K13564)

Cross-references
  RHEA: 33998
